KIR2DL4: pathway-derived functional interactions
Reactome functional interaction network. Organism: Homo sapiens.

KIR2DL4 is functionally linked, without direction, to [same complex, shared input] B2M, HLA-G.